SynGO synapse annotation of Rims3
GO-CAM causal activity model. Organism: Rattus norvegicus.
Rationale: Using an custom made antibody, it is shown that RIM3gamma is present at the postsynapse. Although the antibody recognizes overexpressed as well as endogenous RIM3 gamma as shown in the paper. A knockout control is currently not available.. Experimental description: Procedures for immunoperoxidase (avidin-biotin- peroxidase method; Vector) and immunoelectron micros- copy have also been described previously (Liang et al., 2000; Zhang et al., 2005). Briefly, rat CNS histological sections were first incubated with anti-RIM3g (1:50, over- night) and then washed before another incubation with biotinylated goat anti-rabbit IgG (1:200, 1-1.5 hours). Fi- nally, the avidin-biotin-peroxidase complex was added to the sections (1:100).

Annotated activities:
1. activity of Rims3 [PMID 17534942]
   occurs in: postsynaptic cytosol (part of spinal cord) [PMID 17534942]

2. activity of Rims3 [PMID 17534942]
   occurs in: postsynaptic cytosol (part of cerebellum) [PMID 17534942]

3. activity of Rims3 [PMID 17534942]
   occurs in: postsynaptic cytosol (part of hippocampal formation) [PMID 17534942]

Gene products: Rims3